LCOR (ligand dependent nuclear receptor corepressor)
Homo sapiens, PhosphoSitePlus regulatory sites

Protein type: Nuclear receptor co-regulator
UniProt: Q96JN0-3

Modified sites with a known effect (2):
- K1241 trimethylation: RLKKHLKkFPGATPA | function: molecular association, regulation; enzymatic activity, induced | note: LCOR K1241 is required in order to enhance the HMTase activity of PRC2, binds to the aromatic cage of the regulatory subunit EED to stimulate PRC2 | PMID 34321472
- K1241 dimethylation: RLKKHLKkFPGATPA | function: molecular association, regulation; enzymatic activity, induced | note: LCOR K1241 is required in order to enhance the HMTase activity of PRC2, binds to the aromatic cage of the regulatory subunit EED to stimulate PRC2 | PMID 34321472
